Possible Homo sapiens genes, matched automatically to the figure's text: TNF, BAX, CCND1, MMP11
Possible Mus musculus genes, matched automatically to the figure's text: Tnf, ras, Bax, Ccnd1, Mmp11

Caption: The cellular prion protein (PrP) consists of 3 α-helical domains and a highly disordered but functionally conserved N-terminal domain that interacts with a number of key regulatory proteins of several pathways to promote cell survival and proliferation. PrP has been shown to directly bind the chaperone protein αβ-crystallin which could then promote cell cycle progression via de-repression of cyclin D1 and also via the conversion of the p53 tumor suppressor to a mutant conformation. PrP can inhibit the activation of both the extrinsic and intrinsic apoptotic pathways. It can potentially inhibit the activation of caspases and/or pro-apoptotic Bax and promote the stabilization of the pro-survival protein Bcl-2. PrP over-expression can also activate the PI3k/Akt pathway promoting cancer cell invasion and metastasis via increased expression of the matrix metalloproteinase 11 (MMP11). A putative prion infected mutant p53 could promote cell cycle progression and prevent apoptosis via the functional alteration of wild-type p53. Solid arrows in the figure indicate documented interactions from the literature and dashed arrows indicate hypothetical interactions proposed in this review.
Paper: Potential roles for prions and protein-only inheritance in cancer. H Antony, et al. Cancer Metastasis Rev. ;31(1-2):1-19. PMC3315606, F1
Pathway figure: Roles for prions and protein-only inheritance in cancer
